A KEGG BRITE hierarchy (part 19 of 34)

## 2. Transferase reactions
      R01213 alpha-Isopropylmalate + CoA  Acetyl-CoA + 3-Methyl-2-oxobutanoic acid + H2O
    2.3.3.14
      R00271 Acetyl-CoA + H2O + 2-Oxoglutarate  (R)-2-Hydroxybutane-1,2,4-tricarboxylate + CoA
    2.3.3.15
      R05651 Sulfoacetaldehyde + Orthophosphate  Acetyl phosphate + Sulfite
    2.3.3.16
      R00351 Citrate + CoA  Acetyl-CoA + H2O + Oxaloacetate
    2.3.3.17
      R08619 4-Methylthio-2-oxobutanoic acid + Acetyl-CoA + H2O  2-(2'-Methylthio)ethylmalic acid + CoA
      R08623 2-Oxo-5-methylthiopentanoic acid + Acetyl-CoA + H2O  2-(3'-Methylthio)propylmalic acid + CoA
      R08627 2-Oxo-6-methylthiohexanoic acid + Acetyl-CoA + H2O  2-(4'-Methylthio)butylmalic acid + CoA
      R08631 2-Oxo-7-methylthioheptanoic acid + Acetyl-CoA + H2O  2-(5'-Methylthio)pentylmalic acid + CoA
      R08640 2-Oxo-8-methylthiooctanoic acid + Acetyl-CoA + H2O  2-(6'-Methylthio)hexylmalic acid + CoA
      R08644 2-Oxo-9-methylthiononanoic acid + Acetyl-CoA + H2O  2-(7'-Methylthio)heptylmalic acid + CoA
    2.3.3.18
      R08870 3-(Hydrohydroxyphosphoryl)pyruvate + Acetyl-CoA + H2O  2-Phosphinomethylmalate + CoA
    2.3.3.19
      R11708 Acetyl-CoA + H2O + 3-Phosphonopyruvate  (R)-2-(Phosphonomethyl)malate + CoA
    2.3.3.20
      R11958 2 Acyl-CoA + H2O  (R)-2-Alkyl-3-oxoalkanoate + 2 CoA
    2.3.3.21
      R07399 Acetyl-CoA + Pyruvate + H2O  (R)-2-Methylmalate + CoA
    2.3.3.22
      R13237 Acetyl-[acyl-carrier protein] + 3-Oxoacyl-[acyl-carrier protein]  3-Carboxymethyl-3-hydroxy-acyl-[acp] + Acyl-carrier protein
    2.3.3.-
      R08331 2-Oxoadipate + Acetyl-CoA + H2O  (R)-(Homo)2-citrate + CoA
      R08332 2-Oxopimelate + Acetyl-CoA + H2O  (R)-(Homo)3-citrate + CoA
      R08680 2-Oxo acid + Acetyl-CoA + H2O  2-Alkylmalic acid + CoA
      R10500 Phenylpyruvate + Acetyl-CoA + H2O  2-Benzylmalic acid + CoA
  2.3.- Acyltransferases
    2.3.-.-
      R05672 N6,N6,O-Tridemethylpuromycin-5'-phosphate + Acetyl-CoA  N-Acetyl-N6,N6,O-tridemethylpuromycin-5'-phosphate + CoA
      R05918 G00144 + Palmitoyl-CoA  G00145 + CoA
2.4 Glycosyltransferases
  2.4.1 Hexosyltransferases
    2.4.1.1
      R01821 Amylose + Orthophosphate  Amylose + D-Glucose 1-phosphate
      R02111 Starch + Orthophosphate  Amylose + D-Glucose 1-phosphate
      R06050 1,4-alpha-D-Glucan(n) + Orthophosphate  1,4-alpha-D-Glucan(n-1) + D-Glucose 1-phosphate
      R06185 Starch + Orthophosphate  1,4-alpha-D-Glucan + D-Glucose 1-phosphate
    2.4.1.2
      R02121 Dextran + Amylose  Dextran + Amylose
      R06184 1,6-alpha-D-Glucan(m) + 1,4-alpha-D-Glucan(n)  1,6-alpha-D-Glucan(m+1) + 1,4-alpha-D-Glucan(n-1)
    2.4.1.4
      R01823 Sucrose + Amylose  D-Fructose + Amylose
      R06052 1,4-alpha-D-Glucan(n) + Sucrose  1,4-alpha-D-Glucan(n+1) + D-Fructose
    2.4.1.5
      R02120 Sucrose + Dextran  D-Fructose + Dextran
      R06066 1,6-alpha-D-Glucan(n) + Sucrose  1,6-alpha-D-Glucan(n+1) + D-Fructose
    2.4.1.7
      R00803 Sucrose + Orthophosphate  D-Fructose + D-Glucose 1-phosphate
      R06034 Sucrose + Orthophosphate  D-Fructose + D-Glucose 1-phosphate
    2.4.1.8
      R01555 Maltose + Orthophosphate  D-Glucose + beta-D-Glucose 1-phosphate
      R06040 Maltose + Orthophosphate  D-Glucose + beta-D-Glucose 1-phosphate
    2.4.1.9
      R04194 Sucrose + (2,1-beta-D-Fructosyl)n  D-Glucose + (2,1-beta-D-Fructosyl)n
      R06059 G10497(n) + Sucrose  G10497(n+1) + D-Glucose
    2.4.1.10
      R05140 D-Glucose + Levan  Sucrose + Levan
      R06079 D-Glucose + G10499(n+1)  Sucrose + G10499(n)
    2.4.1.11
      R00292 UDP-glucose + Amylose  UDP + Amylose
      R06051 1,4-alpha-D-Glucan(n) + UDP-D-glucose  1,4-alpha-D-Glucan(n+1) + UDP
    2.4.1.12
      R02889 UDP-glucose + Cellulose  UDP + Cellulose
      R06023 1,4-beta-D-Glucan(n) + UDP-D-glucose  1,4-beta-D-Glucan(n+1) + UDP
    2.4.1.13
      R07256 NDP-glucose + D-Fructose  NDP + Sucrose
      R00806 UDP-glucose + D-Fructose  UDP + Sucrose
      R06036 UDP-D-glucose + D-Fructose  Sucrose + UDP
      R08676 ADP + Sucrose  ADP-glucose + D-Fructose
    2.4.1.14
      R00766 UDP-glucose + D-Fructose 6-phosphate  UDP + Sucrose 6'-phosphate
      R06073 UDP-D-glucose + D-Fructose 6-phosphate  UDP + Sucrose 6'-phosphate
    2.4.1.15
      R00836 UDP-glucose + D-Glucose 6-phosphate  UDP + alpha,alpha'-Trehalose 6-phosphate
      R06043 UDP-D-glucose + D-Glucose 6-phosphate  UDP + Trehalose 6-phosphate
      R02737 UDP-glucose + alpha-D-Glucose 6-phosphate  UDP + alpha,alpha'-Trehalose 6-phosphate
      R06226 UDP-D-glucose + alpha-D-Glucose 6-phosphate  UDP + Trehalose 6-phosphate
    2.4.1.16
      R02335 UDP-N-acetyl-alpha-D-glucosamine + Chitin  UDP + Chitin
      R06028 beta-1,4-Poly-N-acetyl-D-glucosamine(n) + UDP-N-acetyl-D-glucosamine  beta-1,4-Poly-N-acetyl-D-glucosamine(n+1) + UDP
    2.4.1.17
      R09428 UDP-glucuronate + Acceptor  UDP + Acceptor beta-D-glucuronoside
      R01383 UDP-glucuronate + ROH  UDP + beta-D-Glucuronoside
      R02358 Estrone + UDP-glucuronate  Estrone glucuronide + UDP
      R02389 2 UDP-glucuronate + Bilirubin  2 UDP + Bilirubin beta-diglucuronide
      R02478 Androsterone + UDP-glucuronate  Androsterone glucuronide + UDP
      R02502 Testosterone + UDP-glucuronate  Testosterone glucuronide + UDP
      R02902 Retinoate + UDP-glucuronate  all-trans-Retinoyl-beta-glucuronide + UDP
      R03091 Estradiol-17beta + UDP-glucuronate  Estradiol-17beta 3-glucuronide + UDP
      R04352 Etiocholanolone + UDP-glucuronate  Etiocholan-3alpha-ol-17-one 3-glucuronide + UDP
      R04353 2-Methoxyestrone + UDP-glucuronate  2-Methoxyestrone 3-glucuronide + UDP
      R04354 2-Methoxy-17beta-estradiol + UDP-glucuronate  2-Methoxy-estradiol-17beta 3-glucuronide + UDP
      R04683 UDP-glucuronate + Estriol  UDP + 16-Glucuronide-estriol
      R07106 Trichloroethanol + UDP-glucuronate  Trichloroethanol glucuronide + UDP
      R08259 SN-38 + UDP-glucuronate  SN38 glucuronide + UDP
      R08261 UDP-glucuronate + Codeine  UDP + Codeine-6-glucuronide
      R08262 Morphine + UDP-glucuronate  Morphine-3-glucuronide + UDP
      R08263 Morphine + UDP-glucuronate  Morphine-6-glucuronide + UDP
      R08615 UDP-glucuronate + H2O  UDP + D-Glucuronate
      R09426 4-(Methylnitrosamino)-1-(3-pyridyl)-1-butanol + UDP-glucuronate  4-(Methylnitrosamino)-1-(3-pyridyl)-1-butanol glucuronide + UDP
      R09427 4-(Methylnitrosamino)-1-(3-pyridyl)-1-butanol + UDP-glucuronate  NNAL-N-glucuronide + UDP
    2.4.1.18
      R02110 Amylose  Starch
      R06186 1,4-alpha-D-Glucan  Starch
    2.4.1.19
      R11260 Starch  Cyclomaltodextrin
    2.4.1.20
      R00952 Cellobiose + Orthophosphate  D-Glucose 1-phosphate + D-Glucose
      R06056 Cellobiose + Orthophosphate  D-Glucose 1-phosphate + D-Glucose
    2.4.1.21
      R02421 ADP-glucose + Amylose  ADP + Amylose
      R06049 1,4-alpha-D-Glucan(n) + ADP-glucose  1,4-alpha-D-Glucan(n+1) + ADP
    2.4.1.22
      R00503 UDP-alpha-D-galactose + D-Glucose  UDP + Lactose
      R06067 UDP-D-galactose + D-Glucose  Lactose + UDP
    2.4.1.23
      R01928 UDP-alpha-D-galactose + Sphingosine  UDP + Psychosine
    2.4.1.25
      R05196 Amylose + n D-Glucose  n Maltose
      R06069 1,4-alpha-D-Glucan + n D-Glucose  n Maltose
    2.4.1.29
      R02890 GDP + Cellulose  GDP-glucose + Cellulose
      R06030 1,4-beta-D-Glucan(n+1) + GDP  1,4-beta-D-Glucan(n) + GDP-glucose
    2.4.1.30
      R03116 1,3-beta-D-Glucan + Orthophosphate  1,3-beta-D-Glucan + D-Glucose 1-phosphate
      R06018 1,3-beta-D-Glucan(n) + Orthophosphate  1,3-beta-D-Glucan(n-1) + D-Glucose 1-phosphate
    2.4.1.31
      R00953 Laminaribiose + Orthophosphate  D-Glucose + D-Glucose 1-phosphate
      R06058 Laminaribiose + Orthophosphate  D-Glucose + D-Glucose 1-phosphate
    2.4.1.32
      R03829 GDP-mannose + Glucomannan  GDP + Glucomannan longer by one mannose unit
    2.4.1.33
      R08692 GDP-D-mannuronate + (beta-D-Mannuronate)n  (beta-D-Mannuronate)n + GDP
      R03129 GDP-D-mannuronate + (Alginate)n  GDP + (Alginate)n
    2.4.1.34
      R03118 UDP-glucose + 1,3-beta-D-Glucan  UDP + 1,3-beta-D-Glucan
      R06020 1,3-beta-D-Glucan(n) + UDP-D-glucose  1,3-beta-D-Glucan(n+1) + UDP
    2.4.1.35
      R01240 UDP-glucose + Phenol  UDP + Aryl beta-D-glucoside
      R03526 UDP-glucose + ROH  UDP + beta-D-Glucoside
    2.4.1.36
      R02168 GDP-glucose + D-Glucose 6-phosphate  GDP + alpha,alpha'-Trehalose 6-phosphate
      R06125 GDP-glucose + D-Glucose 6-phosphate  Trehalose 6-phosphate + GDP
    2.4.1.37
      R04548 UDP-alpha-D-galactose + alpha-L-Fucosyl-1,2-beta-D-galactoside  UDP + alpha-D-Galactosyl-(1,3)-[alpha-L-fucosyl-(1,2)]-D-galactoside
      R06029 UDP-D-galactose + IV2Fuc-nLc4Cer  UDP + Type II B antigen
      R06168 UDP-D-galactose + IV2Fuc-Lc4Cer  UDP + Type IB glycolipid
      R06190 UDP-D-galactose + VI2Fuc-nLc6  UDP + G00083
      R13172 Globo-H + UDP-D-galactose  Globo-B + UDP
    2.4.1.38
      R04495 UDP-alpha-D-galactose + N-Acetyl-beta-D-glucosaminyl-glycopeptide  UDP + beta-D-Galactosyl-1,4-N-acetyl-beta-D-glucosaminylglycopeptide
      R05989 2 UDP-D-galactose + Core fucose  2 UDP + G00017
    2.4.1.39
      R04451 UDP-N-acetyl-alpha-D-glucosamine + Estradiol-17alpha 3-D-glucuronoside  UDP + 17alpha-(N-Acetyl-D-glucosaminyl)-estradiol 3-D-glucuronoside
    2.4.1.40
      R04423 UDP-N-acetyl-D-galactosamine + alpha-L-Fucosyl-1,2-beta-D-galactoside  UDP + N-Acetyl-alpha-D-galactosaminyl-(1,3)-[alpha-L-fucosyl-(1,2)]-D-galactoside
      R06167 UDP-N-acetyl-D-galactosamine + IV2Fuc-Lc4Cer  UDP + Type IA glycolipid
      R06187 UDP-N-acetyl-D-galactosamine + IV2Fuc-nLc4Cer  UDP + Type II A antigen
      R06191 UDP-N-acetyl-D-galactosamine + G00074  UDP + Type IIIAb
      R06193 UDP-N-acetyl-D-galactosamine + VI2Fuc-nLc6  UDP + G00072
      R06197 UDP-N-acetyl-D-galactosamine + Type IIIH glycolipid  UDP + Type IIIA glycolipid
      R13171 Globo-H + UDP-N-acetyl-D-galactosamine  Globo-A + UDP
    2.4.1.41
      R02183 UDP-N-acetyl-D-galactosamine + Polypeptide  UDP + N-Acetyl-alpha-D-galactosaminyl-polypeptide
      R05907 UDP-N-acetyl-D-galactosamine + [Protein]-L-serine  UDP + Tn antigen
    2.4.1.43
      R04343 UDP-D-galacturonate + Pectate  UDP + Pectate
      R05191 n UDP-D-galacturonate  n UDP + Pectin
      R06072 Pectic acid(n) + UDP-D-galacturonate  Pectic acid(n+1) + UDP
      R06278 n UDP-D-galacturonate  n UDP + Pectin
    2.4.1.44
      R01997 UDP-alpha-D-galactose + Lipopolysaccharide  UDP + 3-alpha-D-Galactosyl-[lipopolysaccharide glucose]
    2.4.1.46
      R02691 UDP-alpha-D-galactose + 1,2-Diacyl-sn-glycerol  UDP + 1,2-Diacyl-3-beta-D-galactosyl-sn-glycerol
    2.4.1.47
      R01500 UDP-alpha-D-galactose + N-Acylsphingosine  UDP + Galactosylceramide
      R01928 UDP-alpha-D-galactose + Sphingosine  UDP + Psychosine
      R04322 UDP-alpha-D-galactose + 2-(2-Hydroxyacyl)sphingosine  UDP + 1-(beta-D-Galactosyl)-2-(2-hydroxyacyl)sphingosine
      R06277 UDP-D-galactose + N-Acylsphingosine  UDP + Galactosylceramide
      R10804 1-Alkyl-2-acylglycerol + UDP-alpha-D-galactose  Galactosyl-1-alkyl-2-acylglycerol + UDP
    2.4.1.48
      R03768 GDP-mannose + Heteroglycan  GDP + 2-alpha-D-Mannosylheteroglycan
      R03769 GDP-mannose + Heteroglycan  GDP + 3-alpha-D-Mannosylheteroglycan
    2.4.1.49
      R02888 Cellulose + Orthophosphate  Cellulose + D-Glucose 1-phosphate
      R06022 1,4-beta-D-Glucan(n) + Orthophosphate  1,4-beta-D-Glucan(n-1) + D-Glucose 1-phosphate
    2.4.1.50
      R03380 UDP-alpha-D-galactose + Procollagen 5-hydroxy-L-lysine  UDP + 5-(D-Galactosyloxy)-L-lysine-procollagen
    2.4.1.52
      R12807 n UDP-glucose + 4-O-{Poly[(2R)-glycerophospho]-(2R)-glycerophospho}-N-acetyl-beta-D-mannosaminyl-(1->4)-N-acetyl-alpha-D-glucosaminyl-diphospho-ditrans,octacis-undecaprenol  n UDP + 4-O-{Poly[(2R)-2-alpha-D-glucosyl-1-glycerophospho]-(2R)-glycerophospho}-N-acetyl-beta-D-mannosaminyl-(1->4)-N-acetyl-alpha-D-glucosaminyl-diphospho-ditrans,octacis-undecaprenol
      R12862 n UDP-D-glucose + PolyGroP-WTA  n UDP + alpha-Glycosylated WTA
    2.4.1.53
      R12036 n UDP-glucose + 4-O-[(1-D-Ribitylphospho)n-(1-D-ribitylphospho)-(2R)-1-glycerophospho]-N-acetyl-beta-D-mannosaminyl-(1->4)-N-acetyl-alpha-D-glucosaminyl-diphospho-ditrans,octacis-undecaprenol  n UDP + 4-O-[(2-beta-D-Glucosyl-1-D-ribitylphospho)n-(1-D-ribitylphospho)-(2R)-1-glycerophospho]-N-acetyl-beta-D-mannosaminyl-(1->4)-N-acetyl-alpha-D-glucosaminyl-diphospho-ditrans,octacis-undecaprenol
      R12866 n UDP-D-glucose + PolyRboP-WTA  n UDP + beta-Glycosylated WTA
      R02716 UDP-glucose + Poly(ribitol phosphate)  UDP + beta-D-Glucosylpoly(ribitol phosphate)
      R06181 G10558 + UDP-D-glucose  G10559 + UDP
    2.4.1.54
      R07257 GDP-mannose + di-trans,poly-cis-Undecaprenyl phosphate  GDP + D-Mannosyl-1-phosphoundecaprenol
    2.4.1.56
      R01996 UDP-N-acetyl-alpha-D-glucosamine + Lipopolysaccharide  UDP + N-Acetyl-D-glucosaminyllipopolysaccharide
    2.4.1.58
      R01994 UDP-glucose + Lipopolysaccharide  UDP + D-Glucosyllipopolysaccharide
    2.4.1.60
      R04581 CDP-abequose + alpha-D-Mannosyl-(1->4)-alpha-L-rhamnosyl-(1->3)-alpha-D-galactosyl-diphosphoundecaprenol  CDP + alpha-D-Abequosyl-(1->3)-alpha-D-mannosyl-(1->4)-alpha-L-rhamnosyl-(1->3)-alpha-D-galactosyl-diphosphoundecaprenol
    2.4.1.62
      R04631 UDP-alpha-D-galactose + N-Acetyl-D-galactosaminyl-(N-acetylneuraminyl)-D-galactosyl-D-glucosylceramide  UDP + D-Galactosyl-N-acetyl-D-galactosaminyl-(N-acetylneuraminyl)-D-galactosyl-D-glucosylceramide
      R05110 UDP-alpha-D-galactose + GD2  UDP + GD1b
      R05111 UDP-alpha-D-galactose + GA2  UDP + GA1
      R05941 UDP-D-galactose + GM2  UDP + GM1
      R05948 UDP-D-galactose + GD2  UDP + GD1b
      R05953 UDP-D-galactose + GT2  UDP + GT1c
      R05956 UDP-D-galactose + GA2  UDP + Asialo-GM1
      R13391 UDP-D-galactose + G13350  UDP + G13351
    2.4.1.63
      R03625 UDP-glucose + Acetone cyanohydrin  UDP + Linamarin
      R04948 UDP-glucose + Cyanohydrin  Cyanoglycoside + UDP
      R10037 (2R)-2-Hydroxy-2-methylbutanenitrile + UDP-glucose  UDP + Lotaustralin
    2.4.1.64
      R02727 alpha,alpha-Trehalose + Orthophosphate  D-Glucose + beta-D-Glucose 1-phosphate
      R06053 Trehalose + Orthophosphate  D-Glucose + beta-D-Glucose 1-phosphate
    2.4.1.65
      R04553 GDP-L-fucose + 1,3-beta-D-Galactosyl-N-acetyl-D-glucosaminyl-R  GDP + 1,3-beta-D-Galactosyl-(alpha-1,4-L-fucosyl)-N-acetyl-D-glucosaminyl-R
      R06025 GDP-L-fucose + Paragloboside  GDP + III3Fuc-nLc4Cer
      R06038 GDP-L-fucose + nLc6Cer  GDP + V3Fuc-nLc6Cer
      R06039 GDP-L-fucose + nLc8Cer  GDP + G00084
      R06075 GDP-L-fucose + Sialyl-3-paragloboside  GDP + IV3NeuAc,III3Fuc-nLc4Cer
      R06076 GDP-L-fucose + VI2Fuc-nLc6  GDP + G00081
      R06095 GDP-L-fucose + IV2Fuc-nLc4Cer  GDP + III3,IV2Fuc-nLc4Cer
      R06155 GDP-L-fucose + Lc4Cer  GDP + Fuc-Lc4Cer
      R06162 GDP-L-fucose + Type IA glycolipid  GDP + ALeb glycolipid
      R06163 GDP-L-fucose + IV2Fuc-Lc4Cer  GDP + IV2Fuc,III4Fuc-Lc4Cer
      R06164 GDP-L-fucose + Type IB glycolipid  GDP + BLeb glycolipid
      R06165 GDP-L-fucose + 3'-isoLM1  GDP + Fuc-3'-isoLM1
      R06221 GDP-L-fucose + V3Fuc-nLc6Cer  GDP + V3Fuc,III3Fuc-nLc6Cer
      R06222 GDP-L-fucose + G00084  GDP + G00085
      R06224 GDP-L-fucose + G00085  GDP + G00086
      R06227 GDP-L-fucose + G00081  GDP + Trifucosyl Lewis y
      R06230 GDP-L-fucose + nLc6Cer  GDP + III3Fuc-nLc6Cer
      R13173 Type II A antigen + GDP-L-fucose  III3,IV2Fuca,IV3GalNAca-nLc4-Cer + GDP
      R13174 Type II B antigen + GDP-L-fucose  III3,IV2Fuca,IV3Gala-nLc4-Cer + GDP
    2.4.1.66
      R04491 UDP-glucose + 5-(D-Galactosyloxy)-L-lysine-procollagen  UDP + 1,2-D-Glucosyl-5-D-(galactosyloxy)-L-lysine-procollagen
    2.4.1.67
      R03418 alpha-D-Galactosyl-(1->3)-1D-myo-inositol + Raffinose  myo-Inositol + Stachyose
      R06042 Galactinol + Raffinose  Stachyose + myo-Inositol
    2.4.1.68
      R05988 GDP-L-fucose + G00015  GDP + Core fucose
      R09319 GDP-L-fucose + G00014  GDP + G10770
    2.4.1.69
      R04081 GDP-L-fucose + beta-D-Galactosyl-R  GDP + alpha-L-Fucosyl-1,2-beta-D-galactoside
      R05968 GDP-L-fucose + Galactosylgloboside  GDP + Globo-H
      R06024 GDP-L-fucose + Paragloboside  GDP + IV2Fuc-nLc4Cer
      R06031 GDP-L-fucose + Gal-TypeIIA glycolipid  GDP + Type IIIH glycolipid
      R06035 GDP-L-fucose + nLc6Cer  GDP + VI2Fuc-nLc6
      R06041 GDP-L-fucose + G00073  GDP + G00074
      R06085 GDP-L-fucose + iso-nLc8Cer  GDP + Monofucosyllactoisooctaosylceramide
      R06086 GDP-L-fucose + Monofucosyllactoisooctaosylceramide  GDP + G00079
      R06089 GDP-L-fucose + iso-nLc8Cer  GDP + Monofucosyllactoisooctaosylceramide
      R06090 GDP-L-fucose + Monofucosyllactoisooctaosylceramide  GDP + G00079
      R06156 GDP-L-fucose + Lc4Cer  GDP + IV2Fuc-Lc4Cer
      R06170 GDP-L-fucose + G00038  GDP + Type IB glycolipid
    2.4.1.70
      R12037 n UDP-N-acetyl-alpha-D-glucosamine + 4-O-(D-Ribitylphospho)n-di[(2R)-1-glycerophospho]-N-acetyl-beta-D-mannosaminyl-(1->4)-N-acetyl-alpha-D-glucosaminyl-diphospho-ditrans,octacis-undecaprenol  n UDP + 4-O-(2-N-Acetyl-alpha-D-glucosaminyl-D-ribitylphospho)n-di[(2R)-1-glycerophospho]-N-acetyl-beta-D-mannosaminyl-(1->4)-N-acetyl-alpha-D-glucosaminyl-diphospho-ditrans,octacis-undecaprenol
      R12870 n UDP-N-acetyl-D-glucosamine + G13173  n UDP + alpha-O-GlcNAcylated WTA
      R02717 UDP-N-acetyl-alpha-D-glucosamine + Poly(ribitol phosphate)  UDP + N-Acetyl-D-glucosaminyl-poly(ribitol phosphate)
      R06182 G10558 + UDP-N-acetyl-D-glucosamine  G10560 + UDP
    2.4.1.71
      R02388 UDP-glucose + Aniline  UDP + N-D-Glucosylarylamine
    2.4.1.73
      R01995 UDP-glucose + Lipopolysaccharide  UDP + alpha-D-Glucosyllipopolysaccharide
    2.4.1.74
      R03981 UDP-alpha-D-galactose + Glycosaminoglycan  UDP + D-Galactosylglycosaminoglycan
    2.4.1.78
      R03190 UDP-glucose + Polyprenyl phosphate  UDP + Polyprenylphosphate-glucose
    2.4.1.79
      R05631 UDP-N-acetyl-D-galactosamine + alpha-D-Galactosyl-(1->4)-beta-D-galactosyl-(1->4)-beta-D-glucosyl-(11)-ceramide  UDP + Globoside
      R05962 UDP-N-acetyl-D-galactosamine + Globotriaosylceramide  UDP + Globoside
      R11321 UDP-N-acetyl-D-galactosamine + iGb3-Cer  UDP + iGb4-Cer
      R11378 UDP-N-acetyl-D-galactosamine + Paragloboside  UDP + PX2
      R11379 UDP-N-acetyl-D-galactosamine + IV4-alpha-Gal-Gb4Cer  UDP + NORint
    2.4.1.80
      R01497 UDP-glucose + N-Acylsphingosine  UDP + Glucosylceramide
      R06275 UDP-D-glucose + N-Acylsphingosine  UDP + Glucosylceramide
    2.4.1.81
      R03588 UDP-glucose + Luteolin  UDP + Luteolin 7-O-beta-D-glucoside
      R03574 UDP-glucose + Apigenin  UDP + Apigenin 7-O-beta-D-glucoside
    2.4.1.82
      R02411 alpha-D-Galactosyl-(1->3)-1D-myo-inositol + Sucrose  myo-Inositol + Raffinose
      R06071 Galactinol + Sucrose  myo-Inositol + Raffinose
    2.4.1.83
      R01009 GDP-mannose + Dolichyl phosphate  GDP + Dolichyl phosphate D-mannose
    2.4.1.85
      R04296 UDP-glucose + (S)-4-Hydroxymandelonitrile  UDP + Dhurrin
      R04948 UDP-glucose + Cyanohydrin  Cyanoglycoside + UDP
    2.4.1.86
      R11714 UDP-alpha-D-galactose + N-Acetyl-beta-D-glucosaminide  UDP + 1,3-beta-D-Galactosyl-N-acetyl-D-glucosaminyl-R
      R04610 UDP-alpha-D-galactose + N-Acetyl-beta-D-glucosaminyl-(1->3)-beta-D-galactosyl-(1->4)-beta-D-glucosyl-(11)-ceramide  UDP + 1,3-beta-D-Galactosyl-N-acetyl-D-glucosaminyl-1,3-beta-D-galactosyl-1,4-D-glucosylceramide
      R06006 UDP-D-galactose + Lc3Cer  UDP + Lc4Cer
    2.4.1.87
      R02791 UDP-alpha-D-galactose + beta-D-Galactosyl-(1->4)-N-acetyl-beta-D-glucosaminyl-R  UDP + alpha-D-Galactosyl-1,3-beta-D-galactosyl-1,4-N-acetyl-D-glucosaminyl-R
      R04531 UDP-alpha-D-galactose + N-Acetyllactosamine  UDP + alpha-D-Galactosyl-1,3-beta-D-galactosyl-1,4-N-acetyl-D-glucosamine
      R05978 UDP-D-galactose + Paragloboside  UDP + IV3Gala-nLc4-Cer
      R06145 N-Acetyllactosamine + UDP-D-galactose  Linear B type 2 trisaccharide + UDP
      R06169 UDP-D-galactose + Lc4Cer  UDP + G00038
      R11320 UDP-D-galactose + Lactosylceramide  UDP + iGb3-Cer
    2.4.1.88
      R04182 UDP-N-acetyl-D-galactosamine + Globoside  UDP + N-Acetyl-D-galactosaminyl-N-acetyl-D-galactosaminyl-1,3-D-galactosyl-1,4-D-galactosyl-1,4-D-glucosylceramide
      R05965 UDP-N-acetyl-D-galactosamine + Globoside  UDP + Forssman antigen
      R11322 UDP-N-acetyl-D-galactosamine + iGb4-Cer  UDP + G02977
    2.4.1.90
      R01205 UDP-alpha-D-galactose + N-Acetyl-D-glucosamine  UDP + N-Acetyllactosamine
      R06055 UDP-D-galactose + N-Acetyl-D-glucosamine  N-Acetyllactosamine + UDP
    2.4.1.91
      R03267 UDP-glucose + Flavonol  UDP + Flavonol 3-O-beta-D-glucoside
      R02158 UDP-glucose + Quercetin  UDP + Isoquercitrin
      R06611 Kaempferol + UDP-glucose  Kaempferol 3-O-glucoside + UDP
    2.4.1.92
      R04584 UDP-N-acetyl-D-galactosamine + GM3  UDP + N-Acetyl-D-galactosaminyl-(N-acetylneuraminyl)-D-galactosyl-D-glucosylceramide
      R03490 UDP-N-acetyl-D-galactosamine + Lactosylceramide  UDP + GA2
      R05109 UDP-N-acetyl-D-galactosamine + GD3  UDP + GD2
      R05938 UDP-N-acetyl-D-galactosamine + Lactosylceramide  UDP + GA2
      R05939 UDP-N-acetyl-D-galactosamine + GM3  UDP + GM2
      R05946 UDP-N-acetyl-D-galactosamine + GD3  UDP + GD2
      R05952 UDP-N-acetyl-D-galactosamine + GT3  UDP + GT2
      R12962 UDP-N-acetyl-D-galactosamine + Lactosylceramide sulfate  UDP + Gangliotriaosylceramide-II3 sulfate
    2.4.1.94
      R00417 UDP-N-acetyl-alpha-D-glucosamine + Protein asparagine  UDP + 4-N-(N-Acetyl-D-glucosaminyl)-protein
    2.4.1.96
      R00854 UDP-alpha-D-galactose + sn-Glycerol 3-phosphate  UDP + alpha-D-Galactosyl-(1,1')-sn-glycerol 3-phosphate
    2.4.1.97
      R03116 1,3-beta-D-Glucan + Orthophosphate  1,3-beta-D-Glucan + D-Glucose 1-phosphate
      R06018 1,3-beta-D-Glucan(n) + Orthophosphate  1,3-beta-D-Glucan(n-1) + D-Glucose 1-phosphate
    2.4.1.99
      R00015 2 Sucrose  D-Glucose + 1F-beta-D-Fructosylsucrose
      R06135 2 Sucrose  1-Kestose + D-Glucose
    2.4.1.100
      R04193 (2,1-beta-D-Fructosyl)n(m) + (2,1-beta-D-Fructosyl)n(n)  (2,1-beta-D-Fructosyl)n(m-1) + (2,1-beta-D-Fructosyl)n(n+1)
      R06183 G10497(m) + G10497(n)  G10497(m-1) + G10497(n+1)
    2.4.1.101
      R05983 UDP-N-acetyl-D-glucosamine + G00012  UDP + G00013
    2.4.1.102
      R04575 UDP-N-acetyl-alpha-D-glucosamine + beta-D-Galactosyl-1,3-N-acetyl-alpha-D-galactosaminyl-R  UDP + beta-D-Galactosyl-1,3-(N-acetyl-beta-D-glucosaminyl-1,6)-N-acetyl-D-galactosaminyl-R
      R05910 UDP-N-acetyl-D-glucosamine + Tn antigen  UDP + G00031
      R05912 UDP-N-acetyl-D-glucosamine + Thomsen-Friedenreich antigen  UDP + G00025
    2.4.1.103
      R03573 UDP-glucose + Alizarin  UDP + 1-Hydroxy-2-(beta-D-glucosyloxy)-9,10-anthraquinone
    2.4.1.104
      R03548 UDP-glucose + 7,8-Dihydroxycoumarin  UDP + Daphnin
    2.4.1.105
      R03565 UDP-glucose + Vitexin  Vitexin 2''-O-beta-D-glucoside + UDP
    2.4.1.106
      R03686 UDP-glucose + Isovitexin  Isovitexin 2''-O-beta-D-glucoside + UDP
    2.4.1.109
      R04072 Dolichyl phosphate D-mannose + [Protein]-L-serine  Dolichyl phosphate + 3-O-(alpha-D-Mannosyl)-L-serinyl-[protein]
      R07620 Dolichyl phosphate D-mannose + [Protein]-L-serine  Dolichyl phosphate + G13027
      R11399 Dolichyl phosphate D-mannose + [Protein]-L-threonine  Dolichyl phosphate + 3-O-(alpha-D-Mannosyl)-L-threonyl-[protein]
    2.4.1.110
      R04082 GDP-mannose + Queuosine in tRNA(Asp)  GDP + O-4''-alpha-D-Mannosylqueuosine in tRNA(Asp)
    2.4.1.111
      R02594 UDP-glucose + Coniferyl alcohol  UDP + Coniferin
      R03605 UDP-glucose + Sinapyl alcohol  UDP + Syringin
      R04005 UDP-glucose + 4-Coumaryl alcohol  UDP + 4-Hydroxycinnamyl alcohol 4-D-glucoside
    2.4.1.113
      R02420 ADP-glucose + Protein  ADP + alpha-D-Glucosyl-protein
    2.4.1.114
      R03710 UDP-glucose + trans-2-Hydroxycinnamate  UDP + trans-beta-D-Glucosyl-2-hydroxycinnamate
    2.4.1.115
      R03797 UDP-glucose + Anthocyanidin  UDP + Anthocyanidin 3-O-beta-D-glucoside
      R06534 Pelargonidin + UDP-glucose  Pelargonidin 3-O-glucoside + UDP
      R06535 Cyanidin + UDP-glucose  Cyanidin 3-O-glucoside + UDP
      R06536 Delphinidin + UDP-glucose  Delphinidin 3-O-glucoside + UDP
    2.4.1.116
      R06819 Cyanidin 3-O-rutinoside + UDP-glucose  Cyanidin 3-O-rutinoside 5-O-beta-D-glucoside + UDP
      R06803 Pelargonidin 3-O-rutinoside + UDP-glucose  Pelargonidin 3-O-rutinoside 5-O-beta-D-glucoside + UDP
    2.4.1.117
      R01005 UDP-glucose + Dolichyl phosphate  UDP + Dolichyl beta-D-glucosyl phosphate
    2.4.1.118
      R04071 UDP-glucose + N6-Alkylaminopurine  UDP + N6-Alkylaminopurine-7-beta-D-glucoside
      R08369 UDP-glucose + N6-Alkylaminopurine  UDP + N6-Alkylaminopurine-9-beta-D-glucoside
    2.4.1.120
      R02380 UDP-glucose + Sinapate  UDP + 1-O-Sinapoyl-beta-D-glucose
      R08839 UDP-glucose + Ferulate  1-O-Feruloyl-beta-D-glucose + UDP
    2.4.1.121
      R03094 UDP-glucose + Indole-3-acetate  UDP + Indole-3-acetyl-beta-1-D-glucoside
    2.4.1.122
      R05908 UDP-D-galactose + Tn antigen  UDP + Thomsen-Friedenreich antigen
      R10436 UDP-alpha-D-galactose + alpha-D-GalNAc-(1->3)-alpha-D-GalNAc-diphospho-ditrans,octacis-undecaprenol  UDP + beta-D-Gal-(1->3)-alpha-D-GalNAc-(1->3)-alpha-D-GalNAc-diphospho-ditrans,octacis-undecaprenol
    2.4.1.123
      R01192 UDP-alpha-D-galactose + myo-Inositol  UDP + alpha-D-Galactosyl-(1->3)-1D-myo-inositol
      R06214 UDP-D-galactose + myo-Inositol  UDP + Galactinol
    2.4.1.125
      R02120 Sucrose + Dextran  D-Fructose + Dextran
      R06066 1,6-alpha-D-Glucan(n) + Sucrose  1,6-alpha-D-Glucan(n+1) + D-Fructose
    2.4.1.126
      R02951 UDP-glucose + 4-Coumarate  UDP + 4-O-beta-D-Glucosyl-4-hydroxycinnamate
      R02380 UDP-glucose + Sinapate  UDP + 1-O-Sinapoyl-beta-D-glucose
      R08533 UDP-glucose + Sinapate  UDP + 4-O-beta-D-Glucosyl-sinapate
      R08534 UDP-glucose + 4-Coumarate  UDP + p-Coumaroyl-D-glucose
      R08839 UDP-glucose + Ferulate  1-O-Feruloyl-beta-D-glucose + UDP
    2.4.1.127
      R02179 UDP-glucose + (-)-Menthol  UDP + (-)-Menthyl O-beta-D-glucoside
    2.4.1.128
      R03594 UDP-glucose + Scopoletin  UDP + Scopolin
    2.4.1.131
      R06127 G00005 + GDP-D-mannose  G10526 + GDP
      R06128 G10526 + GDP-D-mannose  G00006 + GDP
    2.4.1.132
      R05002 GDP-mannose + beta-D-Mannosyldiacetylchitobiosyldiphosphodolichol  GDP + alpha-D-Mannosyl-beta-D-mannosyl-diacetylchitobiosyldiphosphodolichol
      R05973 GDP-D-mannose + G00003  GDP + G00004
    2.4.1.133
      R05926 UDP-D-galactose + G00154  UDP + G00155
    2.4.1.134
      R05927 UDP-D-galactose + G00155  UDP + G00156
    2.4.1.135
      R04607 UDP-glucuronate + 3-beta-D-Galactosyl-4-beta-D-galactosyl-O-beta-D-xylosylprotein  UDP + 3-beta-D-Glucuronosyl-3-beta-D-galactosyl-4-beta-D-galactosyl-O-beta-D-xylosylprotein
      R05928 UDP-D-glucuronate + G00156  UDP + G00157
      R12482 UDP-D-glucuronate + Thomsen-Friedenreich antigen  UDP + Glucuronylated core 1 glycans (linear)
    2.4.1.136
      R03297 UDP-glucose + Gallate  UDP + 1-O-Galloyl-beta-D-glucose
    2.4.1.137
      R00853 UDP-alpha-D-galactose + sn-Glycerol 3-phosphate  UDP + 2-(alpha-D-Galactosyl)-sn-glycerol 3-phosphate
    2.4.1.138
      R04619 UDP-N-acetyl-alpha-D-glucosamine + 1,3-alpha-D-Mannosyl-1,2-alpha-D-mannosyl-1,2-alpha-D-mannosyl-D-mannose  UDP + 1,3-alpha-D-Mannosyl-(1,2-N-acetyl-alpha-D-glucosaminyl)-1,2-alpha-D-mannosyl-1,2-alpha-D-mannosyl-D-mannose
      R06014 UDP-N-acetyl-D-glucosamine + G00172  UDP + G07376
    2.4.1.139
      R00957 2 D-Glucose 1-phosphate + H2O  Maltose + 2 Orthophosphate
      R06061 2 D-Glucose 1-phosphate  Maltose + 2 Orthophosphate
    2.4.1.141
      R04494 UDP-N-acetyl-alpha-D-glucosamine + N-Acetyl-D-glucosaminyldiphosphodolichol  UDP + N,N'-Diacetylchitobiosyldiphosphodolichol
      R05970 UDP-N-acetyl-D-glucosamine + N-Acetyl-D-glucosaminyldiphosphodolichol  UDP + N,N'-Chitobiosyldiphosphodolichol
    2.4.1.142
      R04502 GDP-mannose + N,N'-Diacetylchitobiosyldiphosphodolichol  GDP + beta-D-Mannosyldiacetylchitobiosyldiphosphodolichol
      R05972 GDP-D-mannose + N,N'-Chitobiosyldiphosphodolichol  GDP + G00003
    2.4.1.143
      R05985 UDP-N-acetyl-D-glucosamine + G00014  UDP + G00015
      R04653 UDP-N-acetyl-alpha-D-glucosamine + alpha-D-Mannosyl-1,6-(N-acetyl-beta-D-glucosaminyl-1,2-alpha-D-mannosyl-1,3)-beta-D-mannosyl-R  UDP + N-Acetyl-beta-D-glucosaminyl-1,2-alpha-D-mannosyl-1,6-(N-acetyl-beta-D-glucosaminyl-1,2-alpha-D-mannosyl-1,3)-beta-D-mannosyl-R
      R07258 UDP-N-acetyl-alpha-D-glucosamine + 6-(alpha-D-Mannosyl)-beta-D-mannosyl-R  UDP + 6-(2-[N-Acetyl-beta-D-glucosaminyl]-alpha-D-mannosyl)-beta-D-mannosyl-R
    2.4.1.144
      R05986 UDP-N-acetyl-D-glucosamine + G00015  UDP + G00019
      R07259 UDP-N-acetyl-alpha-D-glucosamine + beta-D-Mannosyl-R  UDP + 4-(N-Acetyl-beta-D-glucosaminyl)-beta-D-mannosyl-R
    2.4.1.145
      R05987 UDP-N-acetyl-D-glucosamine + G00015  UDP + G00020
      R04662 UDP-N-acetyl-alpha-D-glucosamine + N-Acetyl-beta-D-glucosaminyl-1,2-alpha-D-mannosyl-1,3-(R1)-beta-D-mannosyl-R2  UDP + N-Acetyl-beta-D-glucosaminyl-1,4-(N-acetyl-beta-D-glucosaminyl-1,2)-alpha-D-mannosyl-1,3-beta-D-mannosyl-R
    2.4.1.146
      R04636 UDP-N-acetyl-alpha-D-glucosamine + beta-D-Galactosyl-1,3-(N-acetyl-beta-D-glucosaminyl-1,6)-N-acetyl-D-galactosaminyl-R  UDP + N-Acetyl-beta-D-glucosaminyl-1,3-beta-D-galactosyl-1,3-(N-acetyl-beta-D-glucosaminyl-1,6)-N-acetyl-D-galactosaminyl-R
      R05901 UDP-N-acetyl-D-glucosamine + G00025  UDP + G00209
    2.4.1.147
      R05909 UDP-N-acetyl-D-glucosamine + Tn antigen  UDP + G00028
      R03513 UDP-N-acetyl-alpha-D-glucosamine + N-Acetyl-alpha-D-galactosaminyl-polypeptide  UDP + N-Acetyl-beta-D-glucosaminyl-(1->3)-N-acetyl-D-galactosaminyl-R
    2.4.1.148
      R03514 UDP-N-acetyl-alpha-D-glucosamine + N-Acetyl-beta-D-glucosaminyl-(1->3)-N-acetyl-D-galactosaminyl-R  UDP + N-Acetyl-beta-D-glucosaminyl-(1->6)-[N-acetyl-beta-D-glucosaminyl-(1->3)]-N-acetyl-alpha-D-galactosaminyl-R
      R05910 UDP-N-acetyl-D-glucosamine + Tn antigen  UDP + G00031
      R05915 UDP-N-acetyl-D-glucosamine + G00028  UDP + G00029
    2.4.1.149
      R02789 UDP-N-acetyl-alpha-D-glucosamine + beta-D-Galactosyl-(1->4)-N-acetyl-beta-D-glucosaminyl-R  UDP + N-Acetyl-beta-D-glucosaminyl-1,3-beta-D-galactosyl-1,4-N-acetyl-D-glucosaminyl-R
      R04659 UDP-N-acetyl-alpha-D-glucosamine + beta-D-Galactosyl-(1->4)-N-acetyl-beta-D-glucosaminyl-(1->3)-beta-D-galactosyl-(1->4)-beta-D-glucosyl-(11)-ceramide  UDP + N-Acetyl-D-glucosaminyl-1,3-beta-D-galactosyl-1,4-N-acetyl-beta-D-glucosaminyl-1,3-beta-D-galactosyl-1,4-beta-D-glucosylceramide
      R05974 UDP-N-acetyl-D-glucosamine + nLc6Cer  UDP + nLc7Cer
      R05975 UDP-N-acetyl-D-glucosamine + Paragloboside  UDP + nLc5Cer
    2.4.1.150
      R11879 UDP-N-acetyl-alpha-D-glucosamine + beta-D-Gal-(1->4)-beta-D-GlcNAc-(1->3)-beta-D-Gal-(1->4)-beta-D-GlcNAc-R  UDP + beta-D-Gal-(1->4)-beta-D-GlcNAc-(1->3)-[beta-D-GlcNAc-(1->6)]-beta-D-Gal-(1->4)-beta-D-GlcNAc-R
      R02790 UDP-N-acetyl-alpha-D-glucosamine + beta-D-Galactosyl-(1->4)-N-acetyl-beta-D-glucosaminyl-R  UDP + N-Acetyl-beta-D-glucosaminyl-1,6-beta-D-galactosyl-1,4-N-acetyl-D-glucosaminyl-R
      R04654 UDP-N-acetyl-alpha-D-glucosamine + beta-D-Galactosyl-(1->4)-N-acetyl-beta-D-glucosaminyl-(1->3)-beta-D-galactosyl-(1->4)-beta-D-glucosyl-(11)-ceramide  UDP + N-Acetyl-D-glucosaminyl-1,6-beta-D-galactosyl-1,4-N-acetyl-beta-D-glucosaminyl-1,3-beta-D-galactosyl-1,4-beta-D-glucosylceramide
      R06013 UDP-N-acetyl-D-glucosamine + Paragloboside  UDP + G00174
      R06189 UDP-N-acetyl-D-glucosamine + nLc6Cer  UDP + G00077
    2.4.1.152
      R03519 GDP-L-fucose + beta-D-Galactosyl-(1->4)-N-acetyl-beta-D-glucosaminyl-R  GDP + beta-D-Galactosyl-(1->4)-[alpha-L-fucosyl-(1->3)]-N-acetyl-D-glucosaminyl-R
      R05904 GDP-L-fucose + G00103  GDP + G00104
      R06025 GDP-L-fucose + Paragloboside  GDP + III3Fuc-nLc4Cer
      R06038 GDP-L-fucose + nLc6Cer  GDP + V3Fuc-nLc6Cer
      R06039 GDP-L-fucose + nLc8Cer  GDP + G00084
      R06076 GDP-L-fucose + VI2Fuc-nLc6  GDP + G00081
      R06095 GDP-L-fucose + IV2Fuc-nLc4Cer  GDP + III3,IV2Fuc-nLc4Cer
      R06221 GDP-L-fucose + V3Fuc-nLc6Cer  GDP + V3Fuc,III3Fuc-nLc6Cer
      R06222 GDP-L-fucose + G00084  GDP + G00085
      R06224 GDP-L-fucose + G00085  GDP + G00086
      R06227 GDP-L-fucose + G00081  GDP + Trifucosyl Lewis y
      R06230 GDP-L-fucose + nLc6Cer  GDP + III3Fuc-nLc6Cer
    2.4.1.153
      R01008 UDP-N-acetyl-alpha-D-glucosamine + Archaeal dolichyl phosphate  UDP + Archaeal dolichyl N-acetyl-alpha-D-glucosaminyl phosphate
    2.4.1.155
      R05991 UDP-N-acetyl-D-glucosamine + G00020  UDP + G00021
      R04665 UDP-N-acetyl-alpha-D-glucosamine + 6-(2-[N-Acetyl-beta-D-glucosaminyl]-alpha-D-mannosyl)-beta-D-mannosyl-R  UDP + 6-(2,6-Bis[N-acetyl-beta-D-glucosaminyl]-alpha-D-mannosyl)-beta-D-mannosyl-R
    2.4.1.156
      R04334 UDP-alpha-D-galactose + Indole-3-acetyl-myo-inositol  UDP + 5-O-(Indol-3-ylacetyl-myo-inositol) D-galactoside
    2.4.1.158
      R04127 UDP-glucose + 13-Hydroxydocosanoic acid  UDP + 13-beta-D-Glucosyloxydocosanoate
    2.4.1.159
      R03880 UDP-L-rhamnose + Flavonol 3-O-beta-D-glucoside  UDP + Flavonol 3-O-[alpha-L-rhamnosyl-(1->6)-beta-D-glucoside]
      R04900 Isoquercitrin + UDP-L-rhamnose  Rutin + UDP
      R12046 Kaempferol 3-O-glucoside + UDP-L-rhamnose  Kaempferol-3-O-rutinoside + UDP
    2.4.1.160
      R01912 UDP-glucose + Pyridoxine  UDP + 5'-O-beta-D-Glucosylpyridoxine
    2.4.1.162
      R04422 alpha-D-Aldosyl beta-D-fructoside + D-Aldose  D-Aldose + alpha-D-Aldosyl beta-D-fructoside
    2.4.1.165
      R13540 UDP-N-acetyl-D-galactosamine + alpha-N-Acetylneuraminyl-(2->3)-beta-D-galactosyl-(1->4)-beta-D-glucosyl-R  UDP + N-Acetyl-beta-D-galactosaminyl-(1->4)-[alpha-N-acetylneuraminyl-(2->3)]-beta-D-galactosyl-(1->4)-beta-D-glucosyl-R
      R07609 UDP-N-acetyl-D-galactosamine + Sda antigen - related compound  UDP + Sda antigen
      R13169 Sialyl-3-paragloboside + UDP-N-acetyl-D-galactosamine  IV4GalNAcb-SPG ganglioside + UDP
    2.4.1.166
      R00039 2 Raffinose  Lychnose + Sucrose
      R06139 2 Raffinose  G01504 + Sucrose
      R08616 2 Raffinose  Isolychnose + Sucrose
    2.4.1.167
      R00809 UDP-alpha-D-galactose + Sucrose  UDP + 6F-alpha-D-Galactosylsucrose
      R06130 Sucrose + UDP-D-galactose  Planteose + UDP
    2.4.1.170
      R07332 UDP-glucose + Isoflavone  UDP + Isoflavone 7-O-beta-D-glucoside
      R02932 UDP-glucose + Genistein  UDP + Genistin
      R06795 Biochanin A + UDP-glucose  Biochanin A-beta-D-glucoside + UDP
      R07718 Glycitein + UDP-glucose  Glycitin + UDP
      R07720 Daidzein + UDP-glucose  Daidzin + UDP
      R07729 Formononetin + UDP-glucose  Ononin + UDP
      R07740 Medicarpin + UDP-glucose  (-)-Medicocarpin + UDP
      R07753 (-)-Maackiain + UDP-glucose  Trifolirhizin + UDP
    2.4.1.171
      R03547 UDP-glucose + Methylazoxymethanol  UDP + Cycasin
    2.4.1.172
      R03558 UDP-glucose + Salicyl alcohol  UDP + Salicin
    2.4.1.173
      R02113 UDP-glucose + Sterol  UDP + Sterol 3-beta-D-glucoside
    2.4.1.174
      R05929 UDP-N-acetyl-D-galactosamine + G00157  UDP + G00158
    2.4.1.175
      R04603 UDP-N-acetyl-D-galactosamine + D-Glucuronyl-N-acetyl-1,3-beta-D-galactosaminylproteoglycan  UDP + N-Acetyl-beta-D-galactosaminyl-1,4-beta-D-glucuronyl-N-acetyl-1,3-beta-D-galactosaminylproteoglycan
      R05932 UDP-N-acetyl-D-galactosamine + G00159  UDP + G00160

This hierarchy is Enzymatic Reactions.
KEGG BRITE hierarchy br08201
